Pregnanolone
Homo sapiens, Comparative Toxicogenomics Database, MeSH D011280

Pregnanolone results in decreased susceptibility to protein:
- IL1B (PMID 19458216)

Interactions in context:
- AKR1C1 protein affects the metabolism of Pregnanolone (PMID 12604236)
- AKR1C1 protein results in increased reduction of Pregnanolone (PMID 11995921)
- AKR1C2 protein affects the metabolism of Pregnanolone (PMID 12604236)
- AKR1C2 protein results in increased reduction of Pregnanolone (PMID 11995921)
- AKR1C3 protein results in increased chemical synthesis of Pregnanolone (PMID 25463305)
- AKR1C4 protein affects the metabolism of Pregnanolone (PMID 12604236)
- CYP17A1 protein results in increased hydroxylation of Pregnanolone analog (PMID 14522586)
- Pregnanolone results in increased activity of [GABRA1 protein binds to GABRB1 binds to GABRG2 protein alternative form] (PMID 29038840)
- Pregnanolone results in increased activity of [GABRA1 protein binds to GABRB2 binds to GABRG2 protein alternative form] (PMID 29038840)
- Pregnanolone results in increased activity of [GABRA1 protein binds to GABRB3 binds to GABRG2 protein alternative form] (PMID 29038840)
- Pregnanolone results in increased activity of [GABRA2 protein binds to GABRB3 binds to GABRG2 protein alternative form] (PMID 29038840)
- Pregnanolone results in increased activity of [GABRA4 protein binds to GABRB3 binds to GABRD protein] (PMID 29038840)
- Pregnanolone results in increased activity of [GABRA6 protein binds to GABRB3 binds to GABRG2 protein alternative form] (PMID 29038840)
- [Pregnanolone co-treated with NAD] binds to HSD17B10 protein (PMID 25526675)
- SRD5A1 protein results in increased chemical synthesis of Pregnanolone (PMID 25463305)
